phenylalanylserine
Homo sapiens, Comparative Toxicogenomics Database, MeSH C025275

Phenylalanylserine analog binds to protein:
- SLC15A1 (PMID 21147219)
